# ESR1-NCOA7 complex

Organism: Homo sapiens
Source: CORUM
Cell line: MCF-7 cells
Purification: gst pull down; chromatin immunoprecipitation assay
Reference: PMID 11971969

Formation of the ESR1-NCOA7 complex is enhanced by the estrogen receptor ligand estradiol (E2).

Subunits (2):
- ESR1 (estrogen receptor 1): Estrogen receptor
- NCOA7 (nuclear receptor coactivator 7): Nuclear receptor coactivator 7

Synonyms: ESR1-ERAP140 complex
Functions: nucleus; response to estradiol; cellular response to hormone stimulus; positive regulation of DNA-templated transcription
Drugs: Using luciferase reporter gene experiments in HepG2 cells, it was shown that estradiol (E2) increases the activity of the ESR1-NCOA7 complex (PMID: 11971969).
